1-(9Z)-octadecenoyl-2-octadecanoyl-sn-glycero-3-phosphocholine (cpd40672) in ModelSEED biochemistry

formula C44H86NO8P, charge 0; SMILES CCCCCCCC/C=C\CCCCCCCC(=O)OC[C@H](COP(=O)([O-])OCC[N+](C)(C)C)OC(=O)CCCCCCCCCCCCCCCCC; InChIKey NMJCSTNQFYPVOR-VHONOUADSA-N

Synonyms: (2R)-2-(octadecanoyloxy)-3-[(9Z)-octadec-9-enoyloxy]propyl 2-(trimethylazaniumyl)ethyl phosphate; (2R)-3-[(9Z)-octadec-9-enoyloxy]-2-(stearoyloxy)propyl 2-(trimethylazaniumyl)ethyl phosphate; 1-(9Z-octadecenoyl)-2-octadecanoyl-sn-glycero-3-phosphocholine; 1-oleoyl-2-stearoyl-phosphatidylcholine; GPCho(18:1/18:0); GPCho(18:1omega9/18:0); GPCho(36:1); L-alpha-1-oleoyl-2-stearoylphosphatidylcholine

ChEBI 76073

Consumed in:
- N-(acetyl)-sphing-4-enine + 1-(9Z)-octadecenoyl-2-octadecanoyl-sn-glycero-3-phosphocholine <=> 1-(9Z-octadecenoyl)-N-(acetyl)-sphing-4-enine + 2-octadecanoyl-sn-glycero-3-phosphocholine (rxn50878)
- N-(acetyl)-sphing-4-enine + 1-(9Z)-octadecenoyl-2-octadecanoyl-sn-glycero-3-phosphocholine <=> 1-Oleoylglycerophosphocholine + 1-octadecanoyl-N-(acetyl)-sphing-4-enine (rxn50881)
- 1-nonadecanoyl-sn-glycero-3-phosphocholine + 1-(9Z)-octadecenoyl-2-octadecanoyl-sn-glycero-3-phosphocholine <=> 1-nonadecanoyl-2-(9Z-octadecenoyl)-sn-glycero-3-phosphocholine + 2-octadecanoyl-sn-glycero-3-phosphocholine (rxn56332)